# Prkca (protein kinase C alpha)

Organism: Oryctolagus cuniculus
Source: PhosphoSitePlus kinase-substrate dataset
Notation: residue and position, then seven residues on each side, with modifiable residues in lower case

Substrates (1):
- EIF2S2 (eukaryotic translation initiation factor 2 subunit beta): S13 MIFDPTMsKKKKKKK (in vitro, rat kinase)
